Source: MetaCyc pathway diagram

Processes:
1. ser => D-serine
   catalysed by: VanT (needs or is activated by PLP [plasma membrane]) (inhibited by D-cycloserine [plasma membrane]); serine racemase
2. ATP + D-ala + D-serine => H+ + phosphate + ADP + D-alanyl-D-serine
   catalysed by: VanE (needs or is activated by vancomycin); VanC4 D-alanine--D-serine ligase; VanC1 D-alanine--D-serine ligase; VanG (needs or is activated by vancomycin); VanC2/3 D-alanine--D-serine ligase (inhibited by D-cycloserine)
3. D-alanyl-D-alanine + H2O => 2 D-ala
   catalysed by: VanXY D,D-dipeptidase/D,D-carboxypeptidase; DdpX; VanX (needs or is activated by vancomycin, Zn2+)

The pathway described above is: vancomycin resistance II

Identifier: PWY-6455
